MNXR155950: DM ppi50

Reaction: Polyphosphate 50 [side 1] = Polyphosphate 50 [side 2]
Mass and charge balanced. Transport between compartments.

The same reaction in each source database:
- BiGG DM_ppi50_c (DM ppi50): Polyphosphate 50 [model boundary] = Polyphosphate 50 [cytosol]
